Organism: Pseudomonas aeruginosa PAO1
Location: Cytoplasmic Membrane
General function: transport
Specific function: transporter activity

Protein: probable permease of ABC transporter (PA4193)